RAC3 GTPase cycle

Organism: Homo sapiens
Source: Reactome R-HSA-9013423

This pathway catalogues RAC3 guanine nucleotide exchange factors (GEFs), GTPase activator proteins (GAPs), GDP dissociation inhibitors (GDIs) and RAC3 effectors. RAC3 is highly similar to RAC1 (92% amino acid sequence identity), but it is expressed in fewer tissues than RAC1. RAC3 orthologues only exist in vertebrates (de Curtis 2019). RAC3 is highly expressed in neurons and plays an important role in neuronal and brain development (de Curtis 2014, de Curtis 2019). RAC3 mutations have been reported in patients with intellectual disability and brain malformations (de Curtis 2019). RAC3 is frequently overexpressed in cancer and contributes to proliferation, migration and invasiveness of cancer cells (de Curtis 2019).
References, PMID: 31514269, 25309333

Part of: RHO GTPase cycle

Steps, following the curated links (steps without a link are placed after those that make their inputs):

Step 1. RAC3 GEFs activate RAC3
GTP [cytosol] + RAC3:GDP [plasma membrane] → RAC3:GTP [plasma membrane] + GDP [cytosol]
Enzyme or catalyst: RAC3 GEFs [cytosol], guanyl-nucleotide exchange factor activity
The following guanine nucleotide exchange factors (GEFs) were shown to bind RAC3 and catalyze GDP to GTP exchange on RAC3, resulting in formation of the active RAC3:GTP complex:
MCF2 (Jaiswal et al. 2013)
PREX1 (Waters et al. 2008; Jaiswal et al. 2013)
TIAM1 (Haeusler et al. 2003)
TRIO (Jaiswal et al. 2013)
VAV2 (Rosenberg et al. 2017; Jaiswal et al. 2013)
DOCK10 is annotated as a candidate RAC3 GEF, because it binds to RAC3 but its ability to activate RAC3 is uncertain (Ruiz-Lafuente et al. 2015).
The following GEFs do not act on RAC3:
DOCK11 (Ruiz-Lafuente et al. 2015)
ITSN1 (Jaiswal et al. 2013)
MCF2L (Jaiswal et al. 2013)
PLEKHG5 (De Toledo et al. 2001)
Where:
  RAC3:GDP = complex of GDP, Rac3
  RAC3:GTP = complex of GTP, Rac3
  RAC3 GEFs = any of MCF2, PREX1, Tiam1, TRIO, VAV2, DOCK10
References, PMID: 23255595, 25862245, 11704860, 18697831, 28356423, 14675773
Leads to: step 2, step 6, step 4

Step 2. RAC3 GAPs stimulate RAC3 GTPase activity
RAC3:GTP [plasma membrane] + H2O [cytosol] → RAC3:GDP [plasma membrane] + Pi [cytosol]
Enzyme or catalyst: RAC3 GAPs [cytosol], GTPase activator activity
The following GTPase activating proteins (GAPs) were shown to bind RAC3 and stimulate its GTPase activity, resulting in GTP to GDP hydrolysis and conversion of the active RAC3:GTP complex into the inactive RAC3:GDP complex (the high throughput screen by Bagci et al. 2020, cited as supporting evidence, examined binding of GAPs to constitutively active RAC3 mutant without looking at activation of the RAC3 GTPase activity):
ARHGAP1 (Amin et al. 2016; supported by Bagci et al. 2020)
ARHGAP6 (Li et al. 2016)
ARHGAP15 (Zamboni et al. 2016)
ARHGAP26 (Amin et al. 2016)
ARHGAP35 (Amin et al. 2016; supported by Bagci et al. 2020)
RACGAP1 (Amin et al. 2016; supported by Bagci et al. 2020)
The following GAPs, annotated as candidate RAC3 GAPs, were shown to bind RAC3 and stimulate its GTPase activity in some but not all studies or were shown to bind to the constitutively active RAC3 mutant without testing for activation of RAC3 GTPase activity, as indicated:
ABR (Amin et al. 2016: RAC3 directed GAP activity; Bagci et al. 2020: no binding to active RAC3)
ARAP2 (Bagci et al. 2020: binding to active RAC3)
ARAP3 (Bagci et al. 2020: binding to active RAC3)
ARHGAP5 (Bagci et al. 2020: binding to active RAC3)
ARHGAP17 (Amin et al. 2016: RAC3 directed GAP activity; Bagci et al. 2020: no binding to active RAC3)
ARHGAP21 (Bagci et al. 2020: binding to active RAC3)
ARHGAP32 (Bagci et al. 2020: binding to active RAC3)
ARHGAP39 (Bagci et al. 2020: binding to active RAC3)
ARHGAP42 (Bagci et al. 2020: binding to active RAC3)
BCR (Haataja et al. 1997: RAC3 directed GAP activity; Bagci et al. 2020: no binding to active RAC3)
DEPDC1B (Bagci et al. 2020: binding to active RAC3)
OCRL (Bagci et al. 2020: binding to active RAC3; Erdmann et al. 2007; Lichter Konecki et al. 2006: no RAC3 directed GAP activity:)
OPHN1 (Amin et al. 2016: RAC3 directed GAP activity; Bagci et al. 2020: no binding to active RAC3)
PIK3R1 (Bagci et al. 2020: binding to active RAC3)
PIK3R2 (Bagci et al. 2020: binding to active RAC3)
SRGAP2 (Bagci et al. 2020: binding to active RAC3)
SYDE1 (Bagci et al. 2020: binding to active RAC3)
The following GAPs have been shown to not act on RAC3 or were shown to not bind to the constitutively active RAC3 mutant by Bagci et al. 2020:
ARHGAP12 (Bagci et al. 2020)
ARHGAP29 (Bagci et al. 2020)
ARHGAP31 (Bagci et al. 2020)
DLC1 (Amin et al. 2016)
MYO9A (Bagci et al. 2020)
MYO9B (Bagci et al. 2020)
STARD13 (Amin et al. 2016)
STARD8 (Amin et al. 2016)
Where:
  RAC3 GAPs = any of ARHGAP1, ARHGAP6, ArhGAP15, ARHGAP26, ARHGAP35, RACGAP1, ABR, ARAP2, ARAP3, ARHGAP5, ARHGAP17, ARHGAP21, ARHGAP32, ARHGAP39, ARHGAP42, Bcr, Depdc1B, OCRL, OPHN1, PIK3R1, PIK3R2, SrGAP2, SYDE1
References, PMID: 31871319, 16777452, 26628301, 17765681, 9252344, 27481945, 27713499

Step 3. RAC3 GDIs block activation of RAC3
RAC3 GDIs [cytosol] + RAC3:GDP [plasma membrane] → RAC3:GDP:RAC3 GDIs [cytosol]
ARHGDIB, a GDP dissociation inhibitor (GDI), binds to RAC3 (Zhang et al. 2009) and is a candidate RAC3 inhibitor.
Where:
  RAC3 GDIs = any of ARHGDIB
  RAC3:GDP:RAC3 GDIs = complex of RAC3 GDIs, RAC3:GDP
References, PMID: 19269969

Step 4. RAC3 translocates to the endoplasmic reticulum membrane
RAC3:GTP [plasma membrane] → RAC3:GTP [endoplasmic reticulum membrane]
RAC3 can localize to the endomembranes and co-localizes with the endoplasmic reticulum membrane protein NRBP (De Langhe et al. 2002).
References, PMID: 11956649
Leads to: step 5

Step 5. RAC3 binds ER effectors
RAC3 endoplasmic reticulum effectors + RAC3:GTP → RAC3:GTP:RAC3 endoplasmic reticulum effectors
Location: endoplasmic reticulum membrane
Active RAC3 binds to the following candidate effectors that are known to localize to the endoplasmic reticulum membrane:
EMD (Bagci et al. 2020)
ESYT1 (Bagci et al. 2020)
LBR (Bagci et al. 2020)
LEMD3 (Bagci et al. 2020)
LMAN1 (Bagci et al. 2020)
NRBP (De Langhe et al. 2002)
PGRMC2 (Bagci et al. 2020)
VRK2 (Bagci et al. 2020)
YKT6 (Bagci et al. 2020)
Where:
  RAC3 endoplasmic reticulum effectors = any of EMD, ESYT1, LBR, LEMD3(2-911), LMAN1, PGRMC2, VRK2, PalmC-YKT6
  PalmC-YKT6: with S-palmitoyl-L-cysteine at 194
  RAC3:GTP:RAC3 endoplasmic reticulum effectors = complex of RAC3 endoplasmic reticulum effectors, RAC3:GTP
References, PMID: 31871319, 11956649

Step 6. RAC3 binds effectors at the plasma membrane
RAC3:GTP [plasma membrane] + RAC3 effectors [cytosol] → RAC3:GTP:RAC3 effectors [plasma membrane]
In its active form, plasma membrane associated RAC3 binds to the following effectors:
NOX1 complex (Miyano et al. 2009)
NOX2 complex (Miyano et al. 2009)
NOX3 complex (Miyano et al. 2009)
PAK2 (Bagci et al. 2020; activation of PAK2 downstream of RAC3 was demonstrated by Mira et al. 2000, but direct binding was not tested in the study)
WAVE1 complex, through direct interaction with WASF1 (Bagci et al. 2020) and CYFIP1 (Bagci et al. 2020)
WAVE2 complex, through direct interaction with WASF2 (Bagci et al. 2020) and CYFIP1 (Bagci et al. 2020)
The following proteins are annotated as candidate RAC3 effectors because their interactions with RAC3 have not been sufficiently characterized:
ABI1 (Bagci et al. 2020)
ABI2 (Bagci et al. 2020)
ABL2 (Bagci et al. 2020)
AMIGO2 (Bagci et al. 2020)
BAIAP2 (Bagci et al. 2020)
BAIAP2L1 (Bagci et al. 2020)
BRK1 (Bagci et al. 2020)
CAV1 (Bagci et al. 2020)
CDC42 (Bagci et al. 2020)
CDC42EP1 (Bagci et al. 2020)
DEPDC1B (Bagci et al. 2020)
DIAPH3 (Bagci et al. 2020)
DSG2 (Bagci et al. 2020)
EPHA2 (Bagci et al. 2020)
ERBIN (Bagci et al. 2020)
FERMT2 (Bagci et al. 2020)
GIT1 (Bagci et al. 2020)
GIT2 (Bagci et al. 2020)
IL32 (Bagci et al. 2020)
ITGB1 (Bagci et al. 2020)
JAG1 (Bagci et al. 2020)
KIAA0355 (Bagci et al. 2020)
LAMTOR1 (Bagci et al. 2020)
MCAM (Bagci et al. 2020)
MPP7 (Bagci et al. 2020)
NCKAP1 (Bagci et al. 2020)
NHS (Bagci et al. 2020)
PAK1 (Mira et al. 2000: RAC3 induces PAK1 activation but direct interaction has not been tested)
PAK4 (Bagci et al. 2020)
RAB7A (Bagci et al. 2020)
RAPGEF1 (Bagci et al. 2020)
SLC1A5 (Bagci et al. 2020)
SLITRK3 (Bagci et al. 2020)
SLITRK5 (Bagci et al. 2020)
SNAP23 (Bagci et al. 2020)
STBD1 (Bagci et al. 2020)
SWAP70 (Bagci et al. 2020)
TAOK3 (Bagci et al. 2020)
TFRC (Bagci et al. 2020)
TMPO (Bagci et al. 2020)
VAMP3 (Bagci et al. 2020)
VANGL1 (Bagci et al. 2020)
Active RAC3 does not bind to the following established or putative RAC effectors:
ANKLE2 (Bagci et al. 2020)
ARAP2 (Bagci et al. 2020)
ARFGAP3 (Bagci et al. 2020)
ARMCX3 (Bagci et al. 2020)
CDC42EP4 (Bagci et al. 2020)
DOCK1 (Bagci et al. 2020)
DOCK5 (Bagci et al. 2020)
ELMO2 (Bagci et al. 2020)
HSPE1 (Bagci et al. 2020)
LETM1 (Bagci et al. 2020)
NDUFA5 (Bagci et al. 2020)
NDUFS3 (Bagci et al. 2020)
PLEKHG3 (Bagci et al. 2020)
PLEKHG4 (Bagci et al. 2020)
SHTM2 (Bagci et al. 2020)
STX5 (Bagci et al. 2020)
VAPB (Bagci et al. 2020)
Where:
  RAC3 effectors = any of NOX1 Complex, NOX2 complex, NOX3 Complex, PAK2 dimer, WRC1, WRC2, ABI1, ABI2, ABL2, AMIGO2, BAIAP2, BAIAP2L1, BRK1, CAV1, CDC42, CDC42EP1, Depdc1B, DIAPH3 dimer, DSG2, EphA2, ERBIN, FERMT2, GIT1, GIT2, IL32, ITGB1, JAG1, GARRE (GARRE1), LAMTOR1, MCAM, MPP7, NCKAP1, NHS, PAK1 dimer, PAK4, RAB7A(1-207), RAPGEF1, SLC1A5, SLITRK3, SLITRK5, SNAP23, STBD1, SWAP70, TAOK3, TFRC(1-760), TMPO, VAMP3, VANGL1
  NOX1 Complex = complex of CYBA, NOX1, NOXO1, NOXA1
  NOX2 complex = complex of NCF1, NCF2, NCF4, Cytochrome b-245
  Cytochrome b-245 = complex of ferroheme, FAD(3-), CYBB, CYBA
  ferroheme = ferroheme b(2-)
  NOX3 Complex = complex of NCF2,NOXA1, NCF1, NOX3, CYBA
  NCF2,NOXA1 = any of NCF2, NOXA1
  PAK2 dimer = complex of 2 PAK2
  WRC1 = complex of BRK1, CYFIP1, NCKAP1, ABI, WASF1, NCKAP1L
  ABI = any of ABI1, ABI2
  WRC2 = complex of WASF2, BRK1, CYFIP1, NCKAP1, ABI, NCKAP1L
  DIAPH3 dimer = complex of 2 DIAPH3
  PAK1 dimer = complex of 2 PAK1
  RAC3:GTP:RAC3 effectors = complex of RAC3:GTP, RAC3 effectors
References, PMID: 31871319, 19534724, 10618392

Participating genes (94): ABI1, ABI2, ABL2, ABR, AMIGO2, ARAP2, ARAP3, ARHGAP1, ARHGAP15, ARHGAP17, ARHGAP21, ARHGAP26, ARHGAP32, ARHGAP35, ARHGAP39, ARHGAP42, ARHGAP5, ARHGAP6, ARHGDIB, BAIAP2, BAIAP2L1, BCR, BRK1, CAV1, CDC42, CDC42EP1, CYBA, CYBB, CYFIP1, DEPDC1B, DIAPH3, DOCK10, DSG2, EMD, EPHA2, ERBIN, ESYT1, FERMT2, GARRE1, GIT1, GIT2, IL32, ITGB1, JAG1, LAMTOR1, LBR, LEMD3, LMAN1, MCAM, MCF2, MPP7, NCF1, NCF2, NCF4, NCKAP1, NCKAP1L, NHS, NOX1, NOX3, NOXA1, NOXO1, OCRL, OPHN1, PAK1, PAK2, PAK4, PGRMC2, PIK3R1, PIK3R2, PREX1, RAB7A, RAC3, RACGAP1, RAPGEF1, SLC1A5, SLITRK3, SLITRK5, SNAP23, SRGAP2, STBD1, SWAP70, SYDE1, TAOK3, TFRC, TIAM1, TMPO, TRIO, VAMP3, VANGL1, VAV2, VRK2, WASF1, WASF2, YKT6